Transgenerational Transmission of 2,3,7,8-Tetrachlorodibenzo-p-dioxin (TCDD) Effects in Human Granulosa Cells: The Role of MicroRNAs
Transgenerational Transmission of 2,3,7,8-Tetrachlorodibenzo-p-dioxin (TCDD) Effects in Human Granulosa Cells: The Role of MicroRNAs. Laura Gaspari, et al. Int J Mol Sci. 2024 Jan;25(2). PMC10816780, F15

Illustration of the tumor microenvironment pathway generated using QIAGEN’s Ingenuity Pathway Analysis (IPA)

Possible Homo sapiens genes, matched automatically to the figure's text: JAK2, STAT3, VEGFB, MYC, BCL2, FAS, VEGFC
